Relations of Homo sapiens CPT1B in Comparative Toxicogenomics Database, through Pathway Commons

CPT1B is affected by Arsenic Trioxide [PMID 22521957]; Di-n-hexyl phthalate [PMID 33043605]; N(alpha)-methyl-L-tryptophan [PMID 31054353]; Rosiglitazone [PMID 12554792, 15520860, 20723549, 21515302, 21559208, 22087241 and 3 more]; acrolein [PMID 32699268]; aflatoxin B1 [PMID 27153756]; all-trans-retinoic acid [PMID 16840543, 33167477]; alpha-pinene [PMID 32699268]; amphotericin B [PMID 28534445]; aristolochic acid A [PMID 33212167]; benzo[a]pyrene [PMID 27901495]; ozone [PMID 32699268, 35430440]; perfluorononanoic acid [PMID 35337807]; perfluorooctanoic acid [PMID 16221955, 17681415, 19162173, 23567314, 23626681, 23978341 and 2 more]; quercetin [PMID 21632981]; temozolomide [PMID 31758290]; trichostatin A [PMID 26272509]; troglitazone [PMID 12759900, 12920214, 21515302]; valproic acid [PMID 26272509, 29427782, 32553615, 32979392]; volatile organic compound [PMID 32699268].